EC 3.1.2, Thiolester hydrolases (SABIO-RK enzyme)
Class: Hydrolases > Acting on ester bonds > Thiolester hydrolases

Reactions measured:
- H2O + 2-Ketocyclohexane-1-carboxyl-CoA <-> 6-Carboxyhexanoyl-CoA
- H2O + 6-Oxo-2-hydroxycyclohexane-1-carboxyl-CoA <-> 3-Hydroxypimeloyl-CoA
- H2O + 3-Isopropylbut-3-enoyl-CoA <-> Coenzyme A + 3-Isopropylbut-3-enoic acid
- H2O + Pristanoyl-CoA <-> Coenzyme A + Pristanate
- H2O + Phytanoyl-CoA <-> Coenzyme A + Phytanate
- H2O + 3,4-Dihydroxyphenylacetyl-CoA <-> Coenzyme A + 3,4-Dihydroxyphenylacetate
- H2O + 3,5-Dihydroxyphenylacetyl-CoA <-> Coenzyme A + 3,5-Dihydroxyphenylacetate
- H2O + 3-Hydroxybutanoyl-CoA <-> Coenzyme A + 3-Hydroxybutyrate
- H2O + 3-Hydroxybenzoyl-CoA <-> Coenzyme A + 3-Hydroxybenzoate
- H2O + Phenylacetyl-CoA <-> Coenzyme A + Phenylacetic acid
- H2O + Butanoyl-CoA <-> Coenzyme A + Butanoate
- H2O + Octanoyl-CoA <-> Coenzyme A + Octanoate
- H2O + Palmitoyl-CoA <-> Coenzyme A + Palmitate
- H2O + Malonyl-CoA <-> Coenzyme A + Malonate
- H2O + Crotonoyl-CoA <-> Coenzyme A + 2-Butenoate
- H2O + 3-Hydroxy-3-methylglutaryl-CoA <-> Coenzyme A + 3-Hydroxy-3-methylglutarate
- H2O + Hexanoyl-CoA <-> Coenzyme A + Hexanoate
- H2O + Decanoyl-CoA <-> Coenzyme A + Decanoate
- H2O + Lauroyl-CoA <-> Coenzyme A + Dodecanoate
- H2O + Myristoyl-CoA <-> Coenzyme A + Myristic acid
- H2O + Oleoyl-CoA <-> Coenzyme A + Oleate
- H2O + 2-Hydroxybutyryl-CoA <-> Coenzyme A + 2-Hydroxybutyrate
- N-[(R)-3-Hydroxybutyryl]-L-glutamyl-L-leucyl-D-leucyl-L-valyl-L-aspartyl-D-leucyl-L-leucyl-N-acetylcysteamine thioester <-> H2O + Surfactin + N-Acetylcysteamine
- H2O + N-[(R)-3-Hydroxybutyryl]-L-glutamyl-L-leucyl-D-leucyl-L-valyl-L-aspartyl-D-leucyl-L-leucyl-N-acetylcysteamine thioester <-> N-Acetylcysteamine + N-[(R)-3-Hydroxybutyryl]-L-glutamyl-L-leucyl-D-leucyl-L-valyl-L-aspartyl-D-leucyl-L-leucine
- N-[(R)-3-Hydroxybutyryl]-L-glutamyl-L-leucyl-2,3-diaminopropionyl-L-valyl-L-aspartyl-D-leucyl-L-leucyl-N-acetylcysteamine thioester <-> H2O + N-Acetylcysteamine + Surfactin containing Dap(3)
- H2O + N-[(R)-3-Hydroxybutyryl]-L-glutamyl-L-leucyl-2,3-diaminopropionyl-L-valyl-L-aspartyl-D-leucyl-L-leucyl-N-acetylcysteamine thioester <-> N-Acetylcysteamine + N-[(R)-3-Hydroxybutyryl]-L-glutamyl-L-leucyl-2,3-diaminopropionyl-L-valyl-L-aspartyl-D-leucyl-L-leucine
- N-[(R)-3-Hydroxybutyryl]-L-glutamyl-2,3-diaminopropionyl-D-leucyl-L-valyl-L-aspartyl-D-leucyl-L-leucyl-N-acetylcysteamine thioester <-> H2O + N-Acetylcysteamine + Surfactin containing Dap(2)
- H2O + N-[(R)-3-Hydroxybutyryl]-L-glutamyl-2,3-diaminopropionyl-D-leucyl-L-valyl-L-aspartyl-D-leucyl-L-leucyl-N-acetylcysteamine thioester <-> N-Acetylcysteamine + N-[(R)-3-Hydroxybutyryl]-L-glutamyl-2,3-diaminopropionyl-D-leucyl-L-valyl-L-aspartyl-D-leucyl-L-leucine
- N-[(R)-3-Hydroxybutyryl]-L-glutamyl-L-leucyl-D-leucyl-2,3-diaminopropionyl-L-aspartyl-D-leucyl-L-leucyl-N-acetylcysteamine thioester <-> H2O + N-Acetylcysteamine + Surfactin containing Dap(4)
- H2O + N-[(R)-3-Hydroxybutyryl]-L-glutamyl-L-leucyl-D-leucyl-2,3-diaminopropionyl-L-aspartyl-D-leucyl-L-leucyl-N-acetylcysteamine thioester <-> N-Acetylcysteamine + N-[(R)-3-Hydroxybutyryl]-L-glutamyl-L-leucyl-D-leucyl-2,3-diaminopropionyl-L-aspartyl-D-leucyl-L-leucine
- N-[(R)-3-Hydroxybutyryl]-L-glutamyl-L-leucyl-D-leucyl-L-valyl-2,3-diaminopropionyl-D-leucyl-L-leucyl-N-acetylcysteamine thioester <-> H2O + N-Acetylcysteamine + Surfactin containing Dap(5)
- H2O + N-[(R)-3-Hydroxybutyryl]-L-glutamyl-L-leucyl-D-leucyl-L-valyl-2,3-diaminopropionyl-D-leucyl-L-leucyl-N-acetylcysteamine thioester <-> N-Acetylcysteamine + N-[(R)-3-Hydroxybutyryl]-L-glutamyl-L-leucyl-D-leucyl-L-valyl-2,3-diaminopropionyl-D-leucyl-L-leucine
- N-[(R)-3-Hydroxybutyryl]-6-aminohexanyl-D-leucyl-L-valyl-L-aspartyl-D-leucyl-L-leucyl-N-acetylcysteamine thioester <-> H2O + N-Acetylcysteamine + Surfactin containing 6-Aminohexanoic acid (1/2)
- H2O + N-[(R)-3-Hydroxybutyryl]-6-aminohexanyl-D-leucyl-L-valyl-L-aspartyl-D-leucyl-L-leucyl-N-acetylcysteamine thioester <-> N-Acetylcysteamine + N-[(R)-3-Hydroxybutyryl]-6-aminohexanyl-D-leucyl-L-valyl-L-aspartyl-D-leucyl-L-leucine
- N-[(R)-3-Hydroxybutyryl]-L-glutamyl-L-leucyl-6-aminohexanyl-L-aspartyl-D-leucyl-L-leucyl-N-acetylcysteamine thioester <-> H2O + N-Acetylcysteamine + Surfactin containing 6-Aminohexanoic acid (3/4)
- H2O + N-[(R)-3-Hydroxybutyryl]-L-glutamyl-L-leucyl-6-aminohexanyl-L-aspartyl-D-leucyl-L-leucyl-N-acetylcysteamine thioester <-> N-Acetylcysteamine + N-[(R)-3-Hydroxybutyryl]-L-glutamyl-L-leucyl-6-aminohexanyl-L-aspartyl-D-leucyl-L-leucine
- N-[(R)-3-Hydroxybutyryl]-L-glutamyl-L-leucyl-D-leucyl-L-valyl-6-aminohexanyl-L-leucyl-N-acetylcysteamine thioester <-> H2O + N-Acetylcysteamine + Surfactin containing 6-Aminohexanoic acid (5/6)
- H2O + N-[(R)-3-Hydroxybutyryl]-L-glutamyl-L-leucyl-D-leucyl-L-valyl-6-aminohexanyl-L-leucyl-N-acetylcysteamine thioester <-> N-Acetylcysteamine + N-[(R)-3-Hydroxybutyryl]-L-glutamyl-L-leucyl-D-leucyl-L-valyl-6-aminohexanyl-L-leucine
- epsilon-Hydroxyhexanoyl-L-glutamyl-L-leucyl-2,3-diaminopropionyl-L-valyl-L-aspartyl-D-leucyl-L-leucyl-N-acetylcysteamine thioester <-> H2O + N-Acetylcysteamine + Surfactin containing Dap(3)/epsilon-Hydroxyhexanoyl fatty acid
- H2O + epsilon-Hydroxyhexanoyl-L-glutamyl-L-leucyl-2,3-diaminopropionyl-L-valyl-L-aspartyl-D-leucyl-L-leucyl-N-acetylcysteamine thioester <-> N-Acetylcysteamine + epsilon-Hydroxyhexanoyl-L-glutamyl-L-leucyl-2,3-diaminopropionyl-L-valyl-L-aspartyl-D-leucyl-L-leucine
- H2O + N-[(R)-3-Hydroxybutyryl]-2,3-diaminopropionyl-L-leucyl-D-leucyl-L-valyl-L-aspartyl-D-leucyl-L-leucyl-N-acetylcysteamine thioester <-> N-Acetylcysteamine + N-[(R)-3-Hydroxybutyryl]-2,3-diaminopropionyl-L-leucyl-D-leucyl-L-valyl-L-aspartyl-D-leucyl-L-leucine
- H2O + Acetyl-CoA <-> Coenzyme A + Acetate
- H2O + Propanoyl-CoA <-> Coenzyme A + Propanoate
- H2O + 3-Hydroxyphenylacetyl-CoA <-> Coenzyme A + 3-Hydroxyphenylacetate
- H2O + 4-Hydroxybenzoyl-CoA <-> Coenzyme A + 4-Hydroxybenzoate
- H2O + 2,4-Dihydroxybenzoyl-EntB <-> 2,4-Dihydroxybenzoate + EntB
- H2O + 2,3-Dihydroxybenzoyl-EntB <-> 2,3-Dihydroxybenzoate + EntB
- H2O + Lauroyl-EntB <-> Dodecanoate + EntB